Enzyme: Deleted entry
EC 2.1.1.138
Class: Transferases > Transferring one-carbon groups > Methyltransferases

Comment
* Deleted entry: methylarsonite methyltransferase. Reaction due to EC 2.1.1.137, arsonite methyltransferase

History
* EC 2.1.1.138 created 2000, deleted 2003
